SNRPD2 (Homo sapiens): relations recorded in Comparative Toxicogenomics Database
This database curates links between chemicals and genes. Its gene-to-gene pairs are inferred by rule, often only because both genes are linked to the same chemical, so the cited papers may not show a direct effect.

SNRPD2 has its state changed by AQP7 [PMID 11972053, 32406909]; AQP9 [PMID 11972053, 19341753, 32406909]; AS3MT [PMID 28537708, 32406909]; CTSL [PMID 23968587, 32406909]; GSTO1 [PMID 16930657, 32406909]; OGA; PNP [PMID 12928150, 19248796, 32406909]; SLCO1B1 [PMID 16479312, 32406909].
SNRPD2 is affected by 4,4'-sulfonyldiphenol [PMID 31945527, 34186270]; CD437 [PMID 12958071]; CH-223191 [PMID 28655636]; FR900359 [PMID 37730182]; acrolein [PMID 32699268]; alpha phellandrene [PMID 25075043]; alpha-pinene [PMID 32699268]; arsenite(3-) [PMID 32406909]; artenimol; beauvericin [PMID 32407736]; benzatropine [PMID 34122009]; bisphenol A [PMID 25181051, 30903817]; chloropicrin [PMID 26352163]; copper(II) sulfate [PMID 19549813]; enniatin [PMID 32407736]; enzyme inhibitor [PMID 23301498]; hinokiflavone [PMID 28884683]; hydralazine [PMID 17183730]; ivermectin [PMID 32959892]; methyl methanesulfonate [PMID 23649840]; ozone [PMID 32699268]; perfluorooctanoic acid [PMID 26879310]; ribonucleotide; sodium arsenite [PMID 29361514, 34032870]; valproic acid [PMID 17183730, 29154799].
SNRPD2 is affected by volatile organic compound [PMID 32699268].
SNRPD2 is in a complex with G3BP1.